taurine biosynthesis I

Organisms with evidence: Rattus norvegicus, Homo sapiens
Source: MetaCyc

Identifier: PWY-5331
Synonyms: cysteinesulphinic acid pathway; cysteinesulfinic acid pathway
Pathway class: Taurine Biosynthesis
Expected taxonomic range: Bacteria; Mammalia

Steps:
1. oxygen + L-cysteine => H+ + 3-sulfino-L-alanine (EC 1.13.11.20; CYSTEINE-DIOXYGENASE-RXN)
   enzyme: cysteine dioxygenase [Rattus norvegicus], encoded by Cdo1 (P21816); cofactors: Fe2+; inhibited by o-phenanthroline, EDTA, L-homocysteine
   enzyme: cysteine dioxygenase [Homo sapiens], encoded by CDO1 (Q16878)
2. H+ + 3-sulfino-L-alanine => hypotaurine + CO2 (EC 4.1.1.29; SULFINOALANINE-DECARBOXYLASE-RXN)
   enzyme: cysteine sulfinic acid decarboxylase, gene not recorded
   enzyme: sulfinoalanine decarboxylase [Rattus norvegicus], encoded by Csad (Q64611); cofactors: pyridoxal 5'-phosphate
   enzyme: cysteine sulfinic acid decarboxylase [Homo sapiens], encoded by CSAD (Q9Y600)
3. hypotaurine + oxygen + NADPH + H+ => taurine + NADP+ + H2O (EC 1.14.13.8; HYPOTAURINE-DEHYDROGENASE-RXN)
   enzyme: hypotaurine monooxygenase, gene not recorded

Genes (4): Cdo1, CDO1, Csad, CSAD
